Ortholog: HHIP-like protein
KEGG ortholog K25557
Symbol: HHIPL

[Functional classification]
* KEGG Orthology (KO) > Not Included in Pathway or Brite > Unclassified: signaling and cellular processes > Signaling proteins

[Genes in model organisms]
* Homo sapiens (human): HHIPL2, HHIPL1
* Mus musculus (house mouse): Hhipl1, Hhipl2
* Rattus norvegicus (rat): Hhipl2, Hhipl1
* Danio rerio (zebrafish): hhipl1, si:ch211-136a13.1, hhipl2

[References]
* Katoh Y and Katoh M. Comparative genomics on HHIP family orthologs. Int J Mol Med 17:391-5 (2006) PMID:16391842
